Reaction: CMP + 1-2-sn-glycerol-3-phosphate-C16-C19 = Cdp diacylglycerol (C16:0, C19:0) + H2O
Not balanced or not checked.

The same reaction in each source database:
- ModelSEED: H2O + cdp diacylglycerol (C16:0, C19:0) = CMP + H+ + 1-2-sn-glycerol-3-phosphate-C16-C19

Names: CDP-Diacylglycerol-pyrophostatase--C160--C190; CDAPPA160190

Source identifiers: ModelSEED rxn13430
MetaNetX MNXR137474
